# PLXNA1+TREM2+TYROBP
Organism: Homo sapiens
Identifier: complex of O43914_Q9NZC2_Q9UIW2

Regulation collected from pathway and interaction resources:
1. SEMA6D (Semaphorin-6D) acts on PLXNA1+TREM2+TYROBP [CellChatDB, CellPhoneDB; PMID 22325954]

Intercellular roles and location: adhesion, cell adhesion, cell surface, cell surface ligand, plasma membrane, plasma membrane transmembrane, receptor, transmembrane